TSPAN8: pathway-derived functional interactions
Reactome functional interaction network. Organism: Homo sapiens.

- TSPAN8 is acted on by [expression control] FOXA1.